Ortholog: Mimiviridae putative DNA helicase
KEGG ortholog K26914

## Functional classification
* KEGG Orthology (KO) > Not Included in Pathway or Brite > Unclassified: genetic information processing > Viral proteins
